A biochemical reaction

[Equation]
CDP-diacylglycerol + sn-Glycerol 3-phosphate <=> CMP + Phosphatidylglycerophosphate

[Compounds]
- CMP (C00055, C9H14N3O8P)
- sn-Glycerol 3-phosphate (C00093, C3H9O6P)
- CDP-diacylglycerol (C00269, C14H19N3O15P2R2)
- Phosphatidylglycerophosphate (C03892, C8H14O13P2R2)

[Substrate-product pairs]
- CMP / CDP-diacylglycerol (RC00002)
- sn-Glycerol 3-phosphate / Phosphatidylglycerophosphate (RC00017)
- CDP-diacylglycerol / Phosphatidylglycerophosphate (RC02795)

[Pathways]
- Glycerophospholipid metabolism (map00564)
- Metabolic pathways (map01100)

Name of this reaction: CDP-diacylglycerol:sn-glycerol-3-phosphate 3-phosphatidyltransferase
KEGG reaction R01801

[Enzymes]
- CDP-diacylglycerol---glycerol-3-phosphate 1-phosphatidyltransferase (EC 2.7.8.5)

[Orthologs]
- CDP-diacylglycerol---glycerol-3-phosphate 3-phosphatidyltransferase (PGS1, pgsA, K00995): human PGS1; budding yeast PGS1; Arabidopsis PGP1, PGPS2; E. coli pgsA

[Cross-references]
- RHEA: 12596
